Automatic matches of the figure's words to Homo sapiens gene names (unchecked): MAP1LC3A, ATG7, ATG16L1

Caption: The autophagy pathway. During the initial stages of autophagy, the isolation membrane forms a double membrane vesicle [the autophagosome] around the cargo to be degraded. The mature autophagosome then fuses with a lysosome to form an autophagolysosome, in which cargo are degraded by lysosomal enzymes and subunits are recycled. Autophagy is controlled by the coordinated activity of ATG proteins. Two ubiquitin-like molecules, LC3 and ATG12, are involved in autophagosome biogenesis. LC3 is conjugated to PE to form lipidated LC3-II and is associated with the autophagosome outer membrane. ATG12 is conjugated to ATG5 and forms a complex with ATG16L1 [ATG16L1 complex]. The ATG16L1 complex is proposed to specify the site of LC3 lipidation for autophagosome formation.
Paper: Inflammatory Bowel Disease Drugs: A Focus on Autophagy. Kirsty M. Hooper, et al. J Crohns Colitis. 2017 Jan;11(1):118-127. PMC5175491, Figure 1
Pathway figure: The autophagy pathway
